Pathway: L-cysteine biosynthesis
Organism: Bacillus subtilis (strain 168)

Class: Amino-acid biosynthesis

Member: N-acetyl-S-(2-succino)cysteine monooxygenase, gene scmK (BSU39520), UniProt P54950, EC 1.14.13.-
  N-acetyl-S-(2-succino)-L-cysteine + NADH + O2 + H(+) => N-acetyl-L-cysteine + oxaloacetate + NAD(+) + H2O [RHEA:76531] PMID:34510734, PMID:29626092
  Cofactors: FMN
  Function: Catalyzes the oxidative cleavage of the C-S bond of N-acetyl-S-(2-succino)cysteine, forming oxaloacetate and N-acetylcysteine (NAC) (PubMed:34510734). Is involved in a S-(2-succino)cysteine (2SC) degradation pathway that allows B.subtilis to grow on 2SC as a sole sulfur source, via its metabolization to cysteine (PubMed:29626092). Shows almost no activity on S-succinylglutathione and 2SC (PubMed:34510734).
  Evidence for the pathway: curator inference (PMID:29626092)
Member: S-(2-succino)cysteine N-acetyltransferase, gene scmL (BSU39510), UniProt P54951, EC 2.3.1.-
  S-(2-succino)-L-cysteine + acetyl-CoA = N-acetyl-S-(2-succino)-L-cysteine + CoA + H(+) [RHEA:61440] PMID:29626092
  Function: Catalyzes the N-acetylation of S-(2-succino)cysteine. Is involved in a S-(2-succino)cysteine (2SC) degradation pathway that allows B.subtilis to grow on 2SC as a sole sulfur source, via its metabolization to cysteine. Moreover, 2SC is a toxic compound in B.subtilis at high exogenous concentrations, and this enzyme relieves 2SC toxicity via N-acetylation.
  Evidence for the pathway: curator inference (PMID:29626092)
Member: N-acetylcysteine deacetylase, gene scmP (BSU39470), UniProt P54955, EC 3.5.1.-
  N-acetyl-L-cysteine + H2O => L-cysteine + acetate [RHEA:75515] PMID:29626092
  Cofactors: a divalent metal cation
  Function: Probably catalyzes the deacetylation of N-acetylcysteine (NAC) to acetate and cysteine. Is involved in a S-(2-succino)cysteine (2SC) degradation pathway that allows B.subtilis to grow on 2SC as a sole sulfur source, via its metabolization to cysteine.
  Evidence for the pathway: curator inference (PMID:29626092)

Sub-pathway: L-cysteine from L-serine
Step 1 of 2: Serine acetyltransferase, gene cysE (BSU00930), UniProt Q06750, EC 2.3.1.30
  L-serine + acetyl-CoA = O-acetyl-L-serine + CoA [RHEA:24560] PMID:18974048
  Regulation: Inhibited by cysteine.
  Location: Cytoplasm
Step 2 of 2: Cysteine synthase, gene cysK (BSU00730), UniProt P37887, EC 2.5.1.47
  O-acetyl-L-serine + hydrogen sulfide = L-cysteine + acetate [RHEA:14829] PMID:17056751
  Cofactors: pyridoxal 5'-phosphate
  Function: Catalyzes the conversion of O-acetylserine to cysteine. Also acts as a sensor of cysteine availability in the signal transduction pathway modulating CymR activity. When cysteine is present, the pool of O-acetylserine (OAS) is low, which leads to the formation of a CymR-CysK complex and transcriptional repression of the CymR regulon occurs. In the absence of cysteine, the OAS pool is high and the CymR-CysK complex is mostly dissociated, leading to a faster dissociation of CymR from its DNA targets and the lifting of CymR-dependent repression.
Step 2 of 2: Probable cysteine synthase, gene ytkP (BSU29970), UniProt O34476, EC 2.5.1.47
  O-acetyl-L-serine + hydrogen sulfide = L-cysteine + acetate [RHEA:14829]
  Cofactors: pyridoxal 5'-phosphate
